SLA2: pathway-derived functional interactions
Reactome functional interaction network. Organism: Homo sapiens.

- SLA2 acts on [activation, same complex, shared input] CBL.
- SLA2 is acted on by [catalysis] CXCL8, CXCR1, CXCR2, IL10RA, IL11RA, IL12RB1, IL12RB2, IL13RA1, IL13RA2, IL15, IL20RA, IL21, IL23A, IL2RA, IL2RB, IL3RA, IL4R, IL5RA, IL6ST.
- SLA2 is functionally linked, without direction, to [same complex, same reaction, shared input] FLT3, FLT3LG.
- SLA2 is functionally linked, without direction, to [same complex, shared input] CD247, CD3D, CD3E, CD3G, CD4, HLA-DRA, HLA-DRB1, LCK, TRAV3, TRB, ZAP70.
- SLA2 is functionally linked, without direction, to [same reaction] SH2B3, SLA.